Ortholog: fibronectin type 3 and ankyrin repeat domains protein 1
KEGG ortholog K24483
Symbol: FANK1

[Genes in model organisms]
Homo sapiens (human): FANK1
Rattus norvegicus (rat): Fank1
